Caption: Anaerobic pathway for plasmalogen synthesis in bacteria. PA, phosphatidic acid; CDP-DAG, CDP-diacylglycerol; PGP, phosphatidylglycerol 3-phosphate; PtdEtn, phosphatidylethanolamine; PtdSer, phosphatidylserine; PtdGro, phosphatidylglycerol; PlsGro, phosphatidylglycerol plasmalogen; PlsEtn, phosphatidylethanolamine plasmalogen. The detail of enzyme and mechanism leading from the diacyl phospholipids to plasmalogens is still unknown.
Paper: Advances in the Biosynthetic Pathways and Application Potential of Plasmalogens in Medicine. Yulong Zhou, et al. Front Cell Dev Biol. 2020;8:765. PMC7487321, F2
Pathway figure: Anaerobic pathway for plasmalogen synthesis in bacteria
